TOP2B: innate immunity interactions
Curated in InnateDB. Organism: Homo sapiens.

NFYA interacts with TOP2B (physical association; TOP2B dna). unspecified method, PMID 12197834; chromatin immunoprecipitation assay, epithelial cell, neuroblastoma cell line, PMID 26518113
SP1 interacts with TOP2B (physical association; TOP2B dna). unspecified method, PMID 12197834; chromatin immunoprecipitation assay, epithelial cell, neuroblastoma cell line, PMID 26518113